Organism: Homo sapiens

Regulation collected from pathway and interaction resources:
F2RL2 (Proteinase-activated receptor 3) activates [this gene product] [KEGG, SPIKE; PMID 17235357]
MAPK12 (Mitogen-activated protein kinase 12) acts on [this gene product] [HPRD, PhosphoPoint; PMID 16637659]
PARD3 (Partitioning defective 3 homolog) activates [this gene product] [BioGRID, HPRD, KEGG; PMID 17235357]
Signalling regulators without a cited paper, each activates [this gene product]: ASIP [KEGG]
AR (Androgen receptor) regulates transcription of [this gene product] [HTRIdb; PMID 20610535]
FOXP3 (Forkhead box protein P3) regulates transcription of [this gene product] [HTRIdb; PMID 20554955]
NR1I2 (Nuclear receptor subfamily 1 group I member 2) induces transcription of [this gene product] [HTRI, HTRIdb, DoRothEA confidence D; PMID 19129222]
Binding partners, no direction known: CNTNAP1 [Cui2007, Wang]; DDX18 [HPRD, SPIKE; PMID 16169070]; GRIN2A [Cui2007, HPRD, Wang; PMID 9647694]; KCNJ10 [Cui2007, HPRD, Wang; PMID 9647694]; NLGN1 [Cui2007, Wang]; PALS1 [DOMINO, HINT, HPRD, IntAct, KEGG, SPIKE, Wang; PMID 11927608, 21481793, 24366813, 33961781]

Intercellular roles and location: adhesion, cell adhesion, intracellular, plasma membrane, tight junction

Target: PATJ
Identifier: Q8NI35
Protein name: InaD-like protein